ATP6V1A (ATPase, H+ transporting, lysosomal 70kDa, V1 subunit A)
Signalling relations curated in SPIKE. Organism: Homo sapiens.

Upstream: ATM regulates (effect not stated) ATP6V1A by phosphorylation. Shelly
Interacts with: HLA-B (Y2H) [PMID 17145710, 17353931]